Automatic matches of the figure's words to Homo sapiens gene names (unchecked): DECR1, ATP8A2, PLA2G15, ACSS2, ACCS, F11, PTCRA

Caption: Simplified metabolic scheme showing pathways of (R)-3-hydroxybutyrate (3HB), acetic acid (HAc), and biomass formation for E. coli under aerobic conditions. Genes notation refer to glucose-6-phosphate dehydrogenase (zwf), pyruvate oxidase (poxB), phosphotransacetylase (pta), acetate kinase (ackA), acetyl-CoA synthase (acs), isocitrate lyase regulator (iclR), β-ketothiolase from H. boliviensis (t3), and acetoacetyl-CoA reductase from H. boliviensis (rx), native E. coli acyl-CoA thioesterase (thioesterase). Abbreviations refer to (R)-3-hydroxybutyrate (3HB), acetic acid (HAc) and pentose phosphate pathway (PPP)
Paper: Comparison of engineered Escherichia coli AF1000 and BL21 strains for (R)-3-hydroxybutyrate production in fed-batch cultivation. Mariel Perez-Zabaleta, et al. Appl Microbiol Biotechnol. 2019;103(14):5627-5639. PMC6597613, F1
Pathway figure: Simplified metabolic scheme showing pathways of (R)-3-hydroxybutyrate (3HB), acetic acid (HAc), and biomass formation for E
